Reaction: melibiose + H2O (WATER) = alpha-D-glucose (MNXM1105027) + D-Galactose (MNXM1364488)
Mass and charge balanced.
Compounds:
- melibiose (named as in the source reaction)
- H2O (WATER; mnx:WATER), H2O, charge 0, SMILES [H]O[H]
- alpha-D-glucose (MNXM1105027; chebi:17925), C6H12O6, charge 0, SMILES OC[C@H]1O[C@H](O)[C@H](O)[C@@H](O)[C@@H]1O
- D-Galactose (MNXM1364488; biggM:gal), C6H12O6, charge 0, SMILES OC[C@H]1O[C@H](O)[C@H](O)[C@@H](O)[C@H]1O

The same reaction in each source database:
- BiGG: D-Galactose + Alpha-D-glucose = H2O H2O + Melibiose C12H22O11

Names: Melibiose galactohydrolase (glc-A)

Source identifiers: BiGG MGHA
MetaNetX MNXR138609
